Protein: MCC (MCC regulator of Wnt signaling pathway)
Species: Homo sapiens
Database: PhosphoSitePlus regulatory sites
Protein type: Cell cycle regulation; Tumor suppressor
UniProt: P23508

Modified sites with a known effect (3):
- S118 phosphorylation: SELRSELsQSQHEVN | function: activity, induced | process: cell cycle regulation | PMID 21779472
- S120 phosphorylation: LRSELSQsQHEVNED | function: activity, induced | process: cell cycle regulation | PMID 21779472
- S828 phosphorylation: RPHTNETsL______ | function: molecular association, regulation; intracellular localization | process: cytoskeletal reorganization | protein binding: Scribble iso1 (induced) | note: reduced lamellipodia formation, modified MyosinII-B localization | PMID 22480440
